Il23a: innate immunity interactions
Curated in InnateDB. Organism: Mus musculus.

Atf2 interacts with Il23a (physical association; Il23a dna). chromatin immunoprecipitation assays, macrophage, ascites, PMID 18802055
Atf2 interacts with Il23a (transcriptional regulation; Il23a dna). chromatin immunoprecipitation assays, macrophage, ascites, PMID 19592489
Complex of 3 interactors (physical association; Il23a dna). electrophoretic mobility supershift assay, macrophage, ascites, PMID 19592489
Complex of 4 interactors (physical association; Il23a dna). electrophoretic mobility supershift assay, macrophage, ascites, PMID 19592489
Disulfide bond between Il12b and Il23a (disulfide bond). anti bait coimmunoprecipitation, embryonic kidney cell line, PMID 11114383; anti tag coimmunoprecipitation, embryonic kidney cell line, PMID 11114383
Il12a interacts with Il23a (physical association; Il12a dna). anti tag coimmunoprecipitation, kidney cell line, PMID 11114383; affinity chromatography technology, kidney cell line, PMID 11114383; sandwich immunoassay, dendritic cell, PMID 11114383
Il23a interacts with Batf (physical association; Il23a dna). chromatin immunoprecipitation array, T cell, spleen, PMID 22983707
Il23a interacts with Irf4 (physical association; Il23a dna). chromatin immunoprecipitation array, T cell, spleen, PMID 22983707
Irf1 interacts with Il23a (transcriptional regulation; Il23a dna). electrophoretic mobility supershift assay, macrophage, bone marrow, PMID 21097874; chromatin immunoprecipitation assay, macrophage, bone marrow, PMID 21097874
Irf3 interacts with Il23a (physical association; Il23a dna). chromatin immunoprecipitation assays, macrophage, ascites, PMID 18802055
Jun interacts with Il23a (transcriptional regulation; Il23a dna). chromatin immunoprecipitation assays, macrophage, ascites, PMID 19592489
Nfkb1 interacts with Il23a (transcriptional regulation; Il23a dna). chromatin immunoprecipitation assay, macrophage, bone marrow, PMID 21097874
Nfkb1 physically interacts with Il23a (physical interaction; Il23a dna). electrophoretic mobility supershift assay, macrophage, ascites, PMID 17182554
Rel physically interacts with Il23a (physical interaction; Il23a dna). chromatin immunoprecipitation assays, dendritic cell, bone marrow, PMID 17182554; electrophoretic mobility supershift assay, macrophage, ascites, PMID 17182554; chromatin immunoprecipitation assays, dendritic cell, bone marrow, PMID 17982049
Rela interacts with Il23a (physical association; Il23a dna). chromatin immunoprecipitation assay, macrophage, bone marrow, PMID 21097874
Rela interacts with Il23a (transcriptional regulation; Il23a dna). chromatin immunoprecipitation assays, macrophage, ascites, PMID 19592489
Rela physically interacts with Il23a (physical interaction; Il23a dna). electrophoretic mobility supershift assay, macrophage, ascites, PMID 17182554; chromatin immunoprecipitation assays, macrophage, bone marrow, PMID 17982049
Smad3 interacts with Il23a (physical association; Il23a dna). chromatin immunoprecipitation assays, macrophage, ascites, PMID 18802055